Ortholog: deoxyribonuclease-1-like protein
KEGG ortholog K11995
Symbol: DNASE1L
EC: 3.1.21.-

Diseases:
* Systemic lupus erythematosus (H00080)

Functional classification:
* KEGG Orthology (KO) > Not Included in Pathway or Brite > Unclassified: metabolism > Enzymes with EC numbers

Genes in model organisms:
* Homo sapiens (human): DNASE1L1, DNASE1L2, DNASE1L3
* Mus musculus (house mouse): Dnase1l3, Dnase1l2, Dnase1l1
* Rattus norvegicus (rat): Dnase1l3, Dnase1l1, Dnase1l2
* Danio rerio (zebrafish): dnase1l4.2, dnase1l1l, dnase1l4.1, dnase1l1

References:
* Fischer H et al. DNase1L2 degrades nuclear DNA during corneocyte formation. J Invest Dermatol 127:24-30 (2007) doi:10.1038/sj.jid.5700503
